CELF5 (Homo sapiens): relations recorded in Comparative Toxicogenomics Database
Pathway Commons computed the links between genes from records about chemicals. Many just mean that two genes share a chemical or a treatment in the cited papers.

CELF5 has its expression controlled by NOG [PMID 27188386].
CELF5 has its state changed by CXCL8 [PMID 25435355, 28238931]; HSPA1A [PMID 25435355, 31730894].
CELF5 is affected by Aflatoxin B2 alpha [PMID 30157460]; Butylparaben [PMID 17121429]; Licochalcone B [PMID 33647349]; N(alpha)-methyl-L-tryptophan [PMID 31054353]; Resveratrol [PMID 23557933]; aflatoxin B1 [PMID 30157460]; all-trans-retinoic acid [PMID 21934132]; benzo[a]pyrene [PMID 25435355]; benzo[e]pyrene [PMID 30157460]; bisphenol A [PMID 31601247]; butanal [PMID 26079696]; dorsomorphin [PMID 27188386]; fulvestrant [PMID 31601247]; mercury dibromide [PMID 26272509, 27188386]; methapyrilene [PMID 30157460]; methylmercury chloride [PMID 28001369]; methylparaben [PMID 17121429]; p-chloromercuribenzoic acid [PMID 26272509, 27188386]; panobinostat [PMID 26272509, 27188386]; phenylmercury acetate [PMID 26272509, 27188386]; propanal [PMID 26079696]; silicon dioxide [PMID 25895662]; trichostatin A [PMID 24935251, 26272509, 27188386]; tris(2-butoxyethyl) phosphate [PMID 29024780]; valproic acid [PMID 19101580, 23179753, 25979313, 27188386, 28001369].